A drug

Properties
  Formula: C7H7NO3
  Exact mass: 153.0426
  Mol weight: 153.14

Efficacy
  Anti-inflammatory

Diseases
  Ulcerative colitis

Class
  Anti-inflammatory
  DG01504  Nonsteroidal anti-inflammatory drug (NSAID)
  DG01909  Anti-inflammatory drug, salicylic acid derivatives

This drug is Mesalamine (USP).
KEGG drug D00377
Also called: Mesalazine (JP18/INN); Apriso (TN); Asacol (TN); Canasa (TN); Delzicol (TN); Lialda (TN); Mesalamine (TN); Pentasa (TN); Rowasa (TN); Sfrowasa (TN)

Products
  MESALAMINE (ANI Pharmaceuticals), MESALAMINE (Actavis Pharma), MESALAMINE (Actavis Pharma), MESALAMINE (Alembic Pharmaceuticals Limited), MESALAMINE (Alembic Pharmaceuticals), MESALAMINE (American Health Packaging), MESALAMINE (American Health Packaging), MESALAMINE (American Health Packaging), MESALAMINE (American Health Packaging), MESALAMINE (Amneal Pharmaceuticals LLC), MESALAMINE (Ascend Laboratories), MESALAMINE (Aurobindo Pharma Limited), MESALAMINE (AvKARE), MESALAMINE (AvPAK), MESALAMINE (Bryant Ranch Prepack), MESALAMINE (Bryant Ranch Prepack), MESALAMINE (Bryant Ranch Prepack), MESALAMINE (Bryant Ranch Prepack), MESALAMINE (Bryant Ranch Prepack), MESALAMINE (Bryant Ranch Prepack), MESALAMINE (Bryant Ranch Prepack), MESALAMINE (Bryant Ranch Prepack), MESALAMINE (Camber Pharmaceuticals), MESALAMINE (Camber Pharmaceuticals), MESALAMINE (Chartwell RX), MESALAMINE (Encube Ethicals), MESALAMINE (Golden State Medical Supply), MESALAMINE (Golden State Medical Supply), MESALAMINE (Greenstone LLC), MESALAMINE (Ingenus Pharmaceuticals), MESALAMINE (Lannett Company), MESALAMINE (Major Pharmaceuticals), MESALAMINE (Mylan Pharmaceuticals), MESALAMINE (NorthStar RxLLC), MESALAMINE (Northstar Rx LLC.), MESALAMINE (Northstar Rx LLC.), MESALAMINE (Oceanside Pharmaceuticals), MESALAMINE (Padagis Israel Pharmaceuticals), MESALAMINE (Padagis Israel Pharmaceuticals), MESALAMINE (Padagis Israel Pharmaceuticals), MESALAMINE (Rising Pharma Holdings), MESALAMINE (Rising Pharma Holdings), MESALAMINE (Sun Pharmaceutical Industries), MESALAMINE (Sun Pharmaceutical Industries), MESALAMINE (Takeda Pharmaceuticals America), MESALAMINE (Teva Pharmaceuticals USA), MESALAMINE (Teva Pharmaceuticals USA), MESALAMINE (Teva Pharmaceuticals), MESALAMINE (Upsher-Smith Laboratories), MESALAMINE (Zydus Lifesciences Limited), MESALAMINE (Zydus Lifesciences Limited), MESALAMINE (Zydus Lifesciences Limited), MESALAMINE (Zydus Lifesciences Limited), MESALAMINE (Zydus Pharmaceuticals USA), MESALAMINE (Zydus Pharmaceuticals USA), MESALAMINE (Zydus Pharmaceuticals USA), MESALAMINE (Zydus Pharmaceuticals USA), MESALAMINE RECTAL (Amring Pharmaceuticals)

Classification
  Anatomical Therapeutic Chemical (ATC) classification > A ALIMENTARY TRACT AND METABOLISM > A07 ANTIDIARRHEALS, INTESTINAL ANTIINFLAMMATORY/ANTIINFECTIVE AGENTS > A07E INTESTINAL ANTIINFLAMMATORY AGENTS > A07EC Aminosalicylic acid and similar agents > A07EC02 Mesalazine
  USP drug classification > Inflammatory Bowel Disease Agents > Aminosalicylates and/or Prodrugs > Mesalamine
  Therapeutic category of drugs in Japan > 2  Agents affecting individual organs > 23  Digestive organ agents > 239  Miscellaneous > 2399  Others
  Drug groups > Anti-inflammatory > DG01504  Nonsteroidal anti-inflammatory drug (NSAID) > DG01909  Anti-inflammatory drug, salicylic acid derivatives
  Drug classes > Anti-inflammatory > DG01504  Nonsteroidal anti-inflammatory drug (NSAID)
  Drugs listed in the Japanese Pharmacopoeia > Chemicals

Comment
  Aalicylic acid derivative
  Same as: C07138
  Therapeutic category: 2399
  ATC code: A07EC02
  Product: D00377<JP/US>

Cross-references
  CAS: 89-57-6
  PubChem: 7847443
  LigandBox: D00377
  NIKKAJI: J32.511B
